A drug

Properties
Formula: C20H24FN5O3
Exact mass: 401.1863
Mol weight: 401.43

Efficacy
Cardiotonic, Myosin activator

The drug described above: Omecamtiv mecarbil (USAN/INN)
KEGG drug D09648

Classification
Anatomical Therapeutic Chemical (ATC) classification > C CARDIOVASCULAR SYSTEM > C01 CARDIAC THERAPY > C01C CARDIAC STIMULANTS EXCL. CARDIAC GLYCOSIDES > C01CX Other cardiac stimulants > C01CX10 Omecamtiv mecarbil

Comment
Treatment of heart failure, a cardiac inotrope
ATC code: C01CX10
Chemical structure group: DG03108

Cross-references
CAS: 873697-71-3
PubChem: 124490388
PDB-CCD: 2OW[PDBj]
LigandBox: D09648
